Organism: Shewanella sp. (strain MR-7)

Member: tRNA (guanine-N(7)-)-methyltransferase, gene trmB (Shewmr7_1252), UniProt Q0HXA4, EC 2.1.1.33
  guanosine(46) in tRNA + S-adenosyl-L-methionine = N(7)-methylguanosine(46) in tRNA + S-adenosyl-L-homocysteine [RHEA:42708]
  Evidence for the pathway: by sequence model

Pathway: N(7)-methylguanine-tRNA biosynthesis (trna modification) in Shewanella sp. (strain MR-7).
